Relations between molecules in a Homo sapiens pathway from NCI Pathway Interaction Database.
Pathway Commons derived these pairs by rule from the database's reactions. Any PMIDs belong to those reactions, and may not test the pair.

Ca ++ affects GUCA1A, GUCA1B, GUCA1C.
GTP affects CNGA3, CNGB3 [PMID 15790924].
11-cis-retinal affects OPN1MW.
3',5'-cyclic GMP affects CNGA3, CNGB3.
all-trans-retinal affects ARR3, GNAT2, GNB3, GNGT2, OPN1MW.
Each of CD247, CD3D, CD3E, CD3G changes the state of CALM1, CALM2, CALM3 [PMID 1883394, 8125934, 9846481, 10677043, 11287959, 11972023 and 13 more]; CAMK2A [PMID 1883394, 8125934, 9846481, 10677043, 10777564, 11287959 and 16 more]; CSNK1A1, NFATC3 [PMID 1883394, 8125934, 9630228, 9846481, 10677043, 11287959 and 11 more]; FKBP1A [PMID 1715244, 1883394, 8125934, 9846481, 10677043, 11287959 and 11 more]; MAPK1, MAPK3 [PMID 1330321, 1883394, 7898932, 7992057, 8125934, 8223433 and 84 more]; NFATC2 [PMID 1883394, 8125934, 9846481, 10677043, 10788511, 11030334 and 14 more]; NOS3 [PMID 1883394, 8125934, 9846481, 10677043, 11287959, 11972023 and 11 more]; PPP3CB [PMID 1883394, 8125934, 9846481, 10677043, 11287959, 11972023 and 11 more]; PRKCA [PMID 1883394, 8125934, 8486706, 8903320, 9296496, 9398617 and 21 more]; PRKCB [PMID 1883394, 8125934, 8903320, 9296496, 9846481, 10327068 and 16 more]; PRKCD [PMID 1883394, 8125934, 9846481, 10677043, 11171046, 11287959 and 12 more]; PRKCG [PMID 1883394, 8125934, 9296496, 9846481, 10677043, 11287959 and 12 more]; PRRT2 [PMID 1883394, 8125934, 9846481, 10677043, 11287959, 11532940 and 11 more]; PTK2B [PMID 1883394, 8125934, 9846481, 10677043, 11287959, 11972023 and 12 more]; PTK2 [PMID 1883394, 8125934, 9846481, 10583594, 10677043, 11287959 and 13 more]; RASGRP2 [PMID 1883394, 8125934, 9846481, 10677043, 10918068, 11287959 and 12 more]; SPHK1 [PMID 1883394, 8125934, 9846481, 10463951, 10677043, 11287959 and 11 more].
Each of CD4, CNGA3, CNGB3, FLNA, HLA-DRA, SH3BP2, TRAC, TRBC1 changes the state of CALM1, CALM2, CALM3 [PMID 1883394, 8125934, 9846481, 10677043, 11287959, 11972023 and 13 more]; CAMK2A [PMID 1883394, 8125934, 9846481, 10677043, 10777564, 11287959 and 16 more]; CSNK1A1, NFATC3 [PMID 1883394, 8125934, 9630228, 9846481, 10677043, 11287959 and 11 more]; FKBP1A [PMID 1715244, 1883394, 8125934, 9846481, 10677043, 11287959 and 11 more]; MAPK1, MAPK3 [PMID 1330321, 1883394, 7898932, 7992057, 8125934, 8223433 and 84 more]; NFATC2 [PMID 1883394, 8125934, 9846481, 10677043, 10788511, 11030334 and 14 more]; NOS3 [PMID 1883394, 8125934, 9846481, 10677043, 11287959, 11972023 and 11 more]; PPP3CB [PMID 1883394, 8125934, 9846481, 10677043, 11287959, 11972023 and 11 more]; PRKCA [PMID 1883394, 8125934, 8486706, 8903320, 9296496, 9398617 and 21 more]; PRKCB [PMID 1883394, 8125934, 8903320, 9296496, 9846481, 10327068 and 16 more]; PRKCD [PMID 1883394, 8125934, 9846481, 10677043, 11171046, 11287959 and 12 more]; PRKCG [PMID 1883394, 8125934, 9296496, 9846481, 10677043, 11287959 and 12 more]; PRRT2 [PMID 1883394, 8125934, 9846481, 10677043, 11287959, 11532940 and 11 more]; PTK2B [PMID 1883394, 8125934, 9846481, 10677043, 11287959, 11972023 and 12 more]; PTK2 [PMID 1883394, 8125934, 9846481, 10583594, 10677043, 11287959 and 11 more]; RASGRP2 [PMID 1883394, 8125934, 9846481, 10677043, 10918068, 11287959 and 12 more]; SPHK1 [PMID 1883394, 8125934, 9846481, 10463951, 10677043, 11287959 and 11 more].
Each of CNGA1, CNGB1 changes the state of CALM1 [PMID 1379636, 1883394, 2422346, 2457685, 2578616, 6122609 and 34 more]; CALM2, CALM3 [PMID 1883394, 8125934, 9846481, 10677043, 11287959, 11972023 and 13 more]; CAMK2A [PMID 1379636, 1883394, 2422346, 2457685, 2578616, 7682292 and 27 more]; CSNK1A1 [PMID 1883394, 8125934, 9630228, 9846481, 10677043, 11287959 and 11 more]; FKBP1A [PMID 1715244, 1883394, 8125934, 9846481, 10677043, 11287959 and 11 more]; MAPK1, MAPK3 [PMID 1330321, 1883394, 7898932, 7992057, 8125934, 8223433 and 84 more]; NFATC2 [PMID 1379636, 1883394, 2422346, 2457685, 2578616, 7682292 and 28 more]; NFATC3 [PMID 1379636, 1883394, 2422346, 2457685, 2578616, 7682292 and 25 more]; NOS3 [PMID 1883394, 8125934, 9846481, 10677043, 11287959, 11972023 and 11 more]; PPP3CB [PMID 1379636, 1883394, 2422346, 2457685, 2578616, 7682292 and 29 more]; PRKCA [PMID 1379636, 1883394, 2422346, 2457685, 2578616, 7682292 and 36 more]; PRKCB [PMID 1379636, 1883394, 2422346, 2457685, 2578616, 7682292 and 30 more]; PRKCD [PMID 1379636, 1883394, 2422346, 2457685, 2578616, 7682292 and 22 more]; PRKCG [PMID 1883394, 8125934, 9296496, 9846481, 10677043, 11287959 and 12 more]; PRRT2 [PMID 1883394, 8125934, 9846481, 10677043, 11287959, 11532940 and 11 more]; PTK2B [PMID 1883394, 8125934, 9846481, 10677043, 11287959, 11972023 and 12 more]; PTK2 [PMID 1883394, 8125934, 9846481, 10583594, 10677043, 11287959 and 11 more]; RASGRP2 [PMID 1379636, 1883394, 2422346, 2457685, 2578616, 7682292 and 27 more]; SPHK1 [PMID 1883394, 8125934, 9846481, 10463951, 10677043, 11287959 and 11 more].
Each of GNAI1, GNAI2, GNAI3, GNAO1, GNAZ changes the state of CALM1, CALM2, CALM3 [PMID 1883394, 8125934, 9846481, 10677043, 11287959, 11972023 and 13 more]; CAMK2A [PMID 1883394, 8125934, 9846481, 10677043, 10777564, 11287959 and 16 more]; CSNK1A1, NFATC3 [PMID 1883394, 8125934, 9630228, 9846481, 10677043, 11287959 and 11 more]; FKBP1A [PMID 1715244, 1883394, 8125934, 9846481, 10677043, 11287959 and 11 more]; MAPK1, MAPK3 [PMID 1330321, 1883394, 7898932, 7992057, 8125934, 8223433 and 84 more]; NFATC2 [PMID 1883394, 8125934, 9846481, 10677043, 10788511, 11030334 and 14 more]; NOS3 [PMID 1883394, 8125934, 9846481, 10376603, 10677043, 11029403 and 18 more]; PPP3CB [PMID 1883394, 8125934, 9846481, 10677043, 11287959, 11972023 and 11 more]; PRKCA [PMID 1883394, 8125934, 8486706, 8903320, 9296496, 9398617 and 21 more]; PRKCB [PMID 1883394, 8125934, 8903320, 9296496, 9846481, 10327068 and 16 more]; PRKCD [PMID 1883394, 8125934, 9846481, 10677043, 11171046, 11287959 and 12 more]; PRKCG [PMID 1883394, 8125934, 9296496, 9846481, 10677043, 11287959 and 12 more]; PRRT2 [PMID 1883394, 8125934, 9846481, 10677043, 11287959, 11532940 and 11 more]; PTK2B [PMID 1883394, 8125934, 9846481, 10677043, 11287959, 11972023 and 12 more]; PTK2 [PMID 1883394, 8125934, 9846481, 10583594, 10677043, 10753828 and 15 more]; RASGRP2 [PMID 1883394, 8125934, 9846481, 10677043, 10918068, 11287959 and 12 more]; SPHK1 [PMID 1883394, 8125934, 9846481, 10463951, 10677043, 11287959 and 11 more].
Each of GNAT2, PDE6C, PDE6H changes the state of CNGA3, CNGB3 [PMID 15790924].
Each of GNB5, RGS9, RGS9BP changes the state of GNAT2, PDE6C, PDE6H [PMID 11601986, 15488178].
Each of GRK1, GRK7 changes the state of OPN1MW [PMID 12853434, 16787417].
Each of GUCA1A, GUCA1B, GUCA1C, GUCY2D, GUCY2F changes the state of PRKG1 [PMID 1356371, 7777544, 7983048, 9119368, 9571173, 10037746 and 7 more].
HLA-DRB1 changes the state of CALM1, CALM2, CALM3 [PMID 1883394, 8125934, 9846481, 10677043, 11287959, 11972023 and 13 more]; CAMK2A [PMID 1883394, 8125934, 9846481, 10677043, 10777564, 11287959 and 16 more]; CSNK1A1, NFATC3 [PMID 1883394, 8125934, 9630228, 9846481, 10677043, 11287959 and 11 more]; FKBP1A [PMID 1715244, 1883394, 8125934, 9846481, 10677043, 11287959 and 11 more]; MAPK1, MAPK3 [PMID 1330321, 1883394, 7898932, 7992057, 8125934, 8223433 and 84 more]; NFATC2 [PMID 1883394, 8125934, 9846481, 10677043, 10788511, 11030334 and 14 more]; NOS3 [PMID 1883394, 8125934, 9846481, 10677043, 11287959, 11972023 and 11 more]; PPP3CB [PMID 1883394, 8125934, 9846481, 10677043, 11287959, 11972023 and 11 more]; PRKCA [PMID 1883394, 8125934, 8486706, 8903320, 9296496, 9398617 and 21 more]; PRKCB [PMID 1883394, 8125934, 8903320, 9296496, 9846481, 10327068 and 16 more]; PRKCD [PMID 1883394, 8125934, 9846481, 10677043, 11171046, 11287959 and 12 more]; PRKCG [PMID 1883394, 8125934, 9296496, 9846481, 10677043, 11287959 and 12 more]; PRRT2 [PMID 1883394, 8125934, 9846481, 10677043, 11287959, 11532940 and 11 more]; PTK2B [PMID 1883394, 8125934, 9846481, 10677043, 11287959, 11972023 and 12 more]; PTK2 [PMID 1883394, 8125934, 9388267, 9706149, 9755104, 9846481 and 22 more]; RASGRP2 [PMID 1883394, 8125934, 9846481, 10677043, 10918068, 11287959 and 12 more]; SPHK1 [PMID 1883394, 8125934, 9846481, 10463951, 10677043, 11287959 and 11 more].
IFNG changes the state of CALM1 [PMID 1883394, 8125934, 9846481, 10677043, 11287959, 11972023 and 17 more]; CALM2, CALM3 [PMID 1883394, 8125934, 9846481, 10677043, 11287959, 11972023 and 13 more]; CAMK2A [PMID 1883394, 8125934, 9846481, 10677043, 10777564, 11287959 and 16 more]; CSNK1A1, NFATC3 [PMID 1883394, 8125934, 9630228, 9846481, 10677043, 11287959 and 11 more]; FKBP1A [PMID 1715244, 1883394, 8125934, 9846481, 10677043, 11287959 and 11 more]; MAPK1, MAPK3 [PMID 1330321, 1883394, 7898932, 7992057, 8125934, 8223433 and 86 more]; NFATC2 [PMID 1883394, 8125934, 9846481, 10677043, 10788511, 11030334 and 14 more]; NOS3 [PMID 1883394, 8125934, 9846481, 10677043, 11287959, 11972023 and 13 more]; PPP3CB [PMID 1883394, 8125934, 9846481, 10677043, 11287959, 11972023 and 11 more]; PRKCA [PMID 1883394, 8125934, 8486706, 8903320, 9296496, 9398617 and 21 more]; PRKCB [PMID 1883394, 8125934, 8903320, 9296496, 9846481, 10327068 and 16 more]; PRKCD [PMID 1883394, 8125934, 9846481, 10677043, 11171046, 11287959 and 12 more]; PRKCG [PMID 1883394, 8125934, 9296496, 9846481, 10677043, 11287959 and 12 more]; PRRT2 [PMID 1883394, 8125934, 9846481, 10677043, 11287959, 11532940 and 11 more]; PTK2B [PMID 1883394, 8125934, 9846481, 10677043, 11287959, 11972023 and 12 more]; PTK2 [PMID 1883394, 8125934, 9388267, 9706149, 9755104, 9846481 and 131 more]; RASGRP2 [PMID 1883394, 8125934, 9846481, 10677043, 10918068, 11287959 and 12 more]; SPHK1 [PMID 1883394, 8125934, 9846481, 10463951, 10677043, 11287959 and 11 more].
IFNGR1 changes the state of CALM1, CALM2, CALM3 [PMID 1883394, 8125934, 9846481, 10677043, 11287959, 11972023 and 13 more]; CAMK2A [PMID 1883394, 8125934, 9846481, 10677043, 10777564, 11287959 and 16 more]; CSNK1A1, NFATC3 [PMID 1883394, 8125934, 9630228, 9846481, 10677043, 11287959 and 11 more]; FKBP1A [PMID 1715244, 1883394, 8125934, 9846481, 10677043, 11287959 and 11 more]; MAPK1, MAPK3 [PMID 1330321, 1883394, 7898932, 7992057, 8125934, 8223433 and 86 more]; NFATC2 [PMID 1883394, 8125934, 9846481, 10677043, 10788511, 11030334 and 14 more]; NOS3 [PMID 1883394, 8125934, 9846481, 10677043, 11287959, 11972023 and 11 more]; PPP3CB [PMID 1883394, 8125934, 9846481, 10677043, 11287959, 11972023 and 11 more]; PRKCA [PMID 1883394, 8125934, 8486706, 8903320, 9296496, 9398617 and 21 more]; PRKCB [PMID 1883394, 8125934, 8903320, 9296496, 9846481, 10327068 and 16 more]; PRKCD [PMID 1883394, 8125934, 9846481, 10677043, 11171046, 11287959 and 12 more]; PRKCG [PMID 1883394, 8125934, 9296496, 9846481, 10677043, 11287959 and 12 more]; PRRT2 [PMID 1883394, 8125934, 9846481, 10677043, 11287959, 11532940 and 11 more]; PTK2B [PMID 1883394, 8125934, 9846481, 10677043, 11287959, 11972023 and 12 more]; PTK2 [PMID 1883394, 8125934, 9846481, 10583594, 10677043, 11287959 and 11 more]; RASGRP2 [PMID 1883394, 8125934, 9846481, 10677043, 10918068, 11287959 and 12 more]; SPHK1 [PMID 1883394, 8125934, 9846481, 10463951, 10677043, 11287959 and 11 more].
JAK1 changes the state of CALM1, CALM2, CALM3 [PMID 1883394, 8125934, 9846481, 10677043, 11287959, 11972023 and 13 more]; CAMK2A [PMID 1883394, 8125934, 9846481, 10677043, 10777564, 11287959 and 16 more]; CSNK1A1, NFATC3 [PMID 1883394, 8125934, 9630228, 9846481, 10677043, 11287959 and 11 more]; FKBP1A [PMID 1715244, 1883394, 8125934, 9846481, 10677043, 11287959 and 11 more]; MAPK1 [PMID 1330321, 1883394, 7898932, 7992057, 8125934, 8223433 and 87 more]; MAPK3 [PMID 1330321, 1883394, 7871433, 7898932, 7992057, 8125934 and 94 more]; NFATC2 [PMID 1883394, 8125934, 9846481, 10677043, 10788511, 11030334 and 14 more]; NOS3 [PMID 1883394, 8125934, 9846481, 10677043, 11287959, 11972023 and 11 more]; PPP3CB [PMID 1883394, 8125934, 9846481, 10677043, 11287959, 11972023 and 11 more]; PRKCA [PMID 1883394, 8125934, 8486706, 8903320, 9296496, 9398617 and 21 more]; PRKCB [PMID 1883394, 7737351, 8125934, 8903320, 9296496, 9846481 and 17 more]; PRKCD [PMID 1883394, 8125934, 9846481, 10677043, 11171046, 11287959 and 12 more]; PRKCG [PMID 1883394, 8125934, 9296496, 9846481, 10677043, 11287959 and 12 more]; PRRT2 [PMID 1883394, 8125934, 9846481, 10677043, 11287959, 11532940 and 11 more]; PTK2B [PMID 1883394, 8125934, 9846481, 10677043, 11287959, 11972023 and 12 more]; PTK2 [PMID 1883394, 8125934, 9846481, 10583594, 10677043, 11287959 and 11 more]; RASGRP2 [PMID 1883394, 8125934, 9846481, 10677043, 10918068, 11287959 and 12 more]; SPHK1 [PMID 1883394, 8125934, 9846481, 10463951, 10677043, 11287959 and 11 more].
JAK2 changes the state of CALM1, CALM2, CALM3 [PMID 1883394, 8125934, 9846481, 10677043, 11287959, 11972023 and 13 more]; CAMK2A [PMID 1883394, 8125934, 9846481, 10677043, 10777564, 11287959 and 16 more]; CSNK1A1, NFATC3 [PMID 1883394, 8125934, 9630228, 9846481, 10677043, 11287959 and 11 more]; FKBP1A [PMID 1715244, 1883394, 8125934, 9846481, 10677043, 11287959 and 11 more]; MAPK1 [PMID 1330321, 1883394, 7651428, 7898932, 7992057, 8125934 and 918 more]; MAPK3 [PMID 1330321, 1835084, 1883394, 7535768, 7651428, 7687743 and 1053 more]; NFATC2 [PMID 1883394, 8125934, 9846481, 10677043, 10788511, 11030334 and 14 more]; NOS3 [PMID 1883394, 8125934, 9846481, 10677043, 11287959, 11972023 and 11 more]; PPP3CB [PMID 1883394, 8125934, 9846481, 10677043, 11287959, 11972023 and 11 more]; PRKCA [PMID 1883394, 7612269, 8034732, 8125934, 8486706, 8903320 and 27 more]; PRKCB [PMID 1883394, 7612269, 8034732, 8125934, 8903320, 9296496 and 22 more]; PRKCD [PMID 1883394, 7499357, 7612269, 8034732, 8125934, 8749392 and 28 more]; PRKCG [PMID 1883394, 8125934, 9296496, 9846481, 10677043, 11287959 and 12 more]; PRRT2 [PMID 1883394, 8125934, 9846481, 10677043, 11287959, 11532940 and 11 more]; PTK2B [PMID 1883394, 8125934, 9846481, 10677043, 11287959, 11972023 and 12 more]; PTK2 [PMID 1883394, 8125934, 9846481, 10583594, 10677043, 10753828 and 15 more]; RASGRP2 [PMID 1883394, 7612269, 8034732, 8125934, 9846481, 10677043 and 20 more]; SPHK1 [PMID 1883394, 8125934, 9846481, 10463951, 10677043, 11287959 and 11 more].
LCK changes the state of CALM1, CALM2, CALM3 [PMID 1708307, 1883394, 8125934, 8316840, 8903320, 9115251 and 31 more]; CAMK2A [PMID 1883394, 8125934, 9846481, 10677043, 10777564, 11287959 and 16 more]; CSNK1A1, NFATC3 [PMID 1883394, 8125934, 9630228, 9846481, 10677043, 11287959 and 11 more]; FKBP1A [PMID 1715244, 1883394, 8125934, 9846481, 10677043, 11287959 and 11 more]; MAPK1 [PMID 1330321, 1883394, 7499846, 7898932, 7992057, 8125934 and 85 more]; MAPK3 [PMID 1330321, 1883394, 7898932, 7992057, 8125934, 8223433 and 84 more]; NFATC2 [PMID 1708307, 1883394, 8125934, 8316840, 8903320, 9115251 and 32 more]; NOS3 [PMID 1883394, 8125934, 9846481, 10677043, 11287959, 11972023 and 11 more]; PPP3CB [PMID 1883394, 8125934, 9846481, 10677043, 11287959, 11972023 and 11 more]; PRKCA [PMID 1708307, 1883394, 8125934, 8316840, 8319594, 8486706 and 37 more]; PRKCB [PMID 1708307, 1883394, 7737351, 8125934, 8316840, 8319594 and 34 more]; PRKCD [PMID 1708307, 1883394, 7935392, 8125934, 8316840, 8319594 and 38 more]; PRKCG [PMID 1708307, 1883394, 8125934, 8316840, 8319594, 8903320 and 31 more]; PRRT2 [PMID 1708307, 1883394, 8125934, 8316840, 8903320, 9115251 and 30 more]; PTK2B [PMID 1883394, 8125934, 9846481, 10677043, 11287959, 11972023 and 12 more]; PTK2 [PMID 1883394, 8125934, 9846481, 10446041, 10583594, 10677043 and 17 more]; RASGRP2 [PMID 1708307, 1883394, 8125934, 8316840, 8903320, 9115251 and 30 more]; SPHK1 [PMID 1883394, 8125934, 9846481, 10463951, 10677043, 11287959 and 11 more].
Each of ORAI1, TRPC3 changes the state of CALM1 [PMID 1309948, 1883394, 2457808, 2844759, 5961668, 6122609 and 83 more]; CALM2, CALM3 [PMID 1883394, 8125934, 9846481, 10677043, 11287959, 11972023 and 13 more]; CAMK2A [PMID 1883394, 8125934, 9846481, 10677043, 10777564, 11287959 and 16 more]; CSNK1A1 [PMID 1883394, 8125934, 9630228, 9846481, 10677043, 11287959 and 11 more]; FKBP1A [PMID 1715244, 1883394, 8125934, 9846481, 10677043, 11287959 and 11 more]; MAPK1, MAPK3 [PMID 1330321, 1883394, 7898932, 7992057, 8125934, 8223433 and 84 more]; NFATC2 [PMID 1309948, 1883394, 2457808, 2844759, 5961668, 6218823 and 74 more]; NFATC3 [PMID 1309948, 1883394, 2457808, 2844759, 5961668, 6218823 and 71 more]; NOS3 [PMID 1883394, 8125934, 9846481, 10677043, 11287959, 11972023 and 11 more]; PPP3CB [PMID 1309948, 1883394, 2457808, 2844759, 5961668, 6218823 and 75 more]; PRKCA [PMID 1309948, 1883394, 2457808, 2844759, 5961668, 6218823 and 82 more]; PRKCB [PMID 1309948, 1883394, 2457808, 2844759, 5961668, 6218823 and 76 more]; PRKCD [PMID 1309948, 1883394, 2457808, 2844759, 5961668, 6218823 and 68 more]; PRKCG [PMID 1883394, 8125934, 9296496, 9846481, 10677043, 11287959 and 12 more]; PRRT2 [PMID 1883394, 8125934, 9846481, 10677043, 11287959, 11532940 and 11 more]; PTK2B [PMID 1883394, 8125934, 9846481, 10677043, 11287959, 11972023 and 12 more]; PTK2 [PMID 1883394, 8125934, 9846481, 10583594, 10677043, 11287959 and 11 more]; RASGRP2 [PMID 1309948, 1883394, 2457808, 2844759, 5961668, 6218823 and 73 more]; SPHK1 [PMID 1883394, 8125934, 9846481, 10463951, 10677043, 11287959 and 11 more].
PRKCQ changes the state of CALM1, CALM2, CALM3 [PMID 1883394, 8125934, 9846481, 10677043, 11287959, 11972023 and 13 more]; CAMK2A [PMID 1883394, 8125934, 9846481, 10677043, 10777564, 11287959 and 16 more]; CSNK1A1, NFATC3 [PMID 1883394, 8125934, 9630228, 9846481, 10677043, 11287959 and 11 more]; FKBP1A [PMID 1715244, 1883394, 8125934, 9846481, 10677043, 11287959 and 11 more]; MAPK1, MAPK3 [PMID 1330321, 1381507, 1883394, 7898932, 7992057, 8125934 and 88 more]; NFATC2 [PMID 1883394, 8125934, 9846481, 10677043, 10788511, 11030334 and 14 more]; NOS3 [PMID 1883394, 8125934, 9846481, 10677043, 11287959, 11972023 and 11 more]; PPP3CB [PMID 1883394, 8125934, 9846481, 10677043, 11287959, 11972023 and 11 more]; PRKCA [PMID 1883394, 8125934, 8486706, 8903320, 9296496, 9398617 and 21 more]; PRKCB [PMID 1883394, 8125934, 8903320, 9296496, 9846481, 10327068 and 16 more]; PRKCD [PMID 1883394, 8125934, 9846481, 10677043, 11171046, 11287959 and 12 more]; PRKCG [PMID 1883394, 8125934, 9296496, 9846481, 10677043, 11287959 and 12 more]; PRRT2 [PMID 1883394, 8125934, 9846481, 10677043, 11287959, 11532940 and 11 more]; PTK2B [PMID 1883394, 8125934, 9846481, 10677043, 11287959, 11972023 and 13 more]; PTK2 [PMID 1883394, 8125934, 9846481, 10583594, 10677043, 11287959 and 11 more]; RASGRP2 [PMID 1883394, 8125934, 9846481, 10677043, 10918068, 11287959 and 12 more]; SPHK1 [PMID 1883394, 8125934, 9846481, 10463951, 10677043, 11287959 and 11 more].
RDH5 changes the state of OPN1MW, RHO [PMID 15186777].
Each of SLC24A1, SLC24A2 changes the state of CASR [PMID 7759551, 8063817, 9144337, 9478004, 9856482, 10662833 and 7 more]; CDH1 [PMID 2349235, 9628900, 10201395, 10202138, 12370292, 12600216]; CDH2 [PMID 1639850, 1837087, 2762814, 3780667, 7885471, 9655503 and 3 more]; CTNNA1, CTNND1 [PMID 1639850, 1837087, 2349235, 2762814, 3780667, 7885471 and 18 more]; CTNNB1 [PMID 1639850, 1837087, 2762814, 3780667, 7885471, 9478004 and 17 more]; JUP [PMID 1639850, 1837087, 2349235, 2762814, 3780667, 7885471 and 15 more]; RHOA [PMID 9029085, 9600933, 10779358, 11443056, 11777936, 11779461 and 13 more].
TRPC6 changes the state of CALM1 [PMID 1309948, 1883394, 2457808, 2844759, 5961668, 6122609 and 88 more]; CALM2, CALM3 [PMID 1883394, 8125934, 9846481, 10677043, 11287959, 11972023 and 13 more]; CAMK2A [PMID 1883394, 8125934, 9846481, 10677043, 10777564, 11287959 and 16 more]; CSNK1A1 [PMID 1883394, 8125934, 9630228, 9846481, 10677043, 11287959 and 11 more]; FKBP1A [PMID 1715244, 1883394, 8125934, 9846481, 10677043, 11287959 and 11 more]; MAPK1, MAPK3 [PMID 1330321, 1883394, 7898932, 7992057, 8125934, 8223433 and 84 more]; NFATC2 [PMID 1309948, 1883394, 2457808, 2844759, 5961668, 6218823 and 74 more]; NFATC3 [PMID 1309948, 1883394, 2457808, 2844759, 5961668, 6218823 and 71 more]; NOS3 [PMID 1883394, 8125934, 9846481, 10677043, 11287959, 11972023 and 11 more]; PPP3CB [PMID 1309948, 1883394, 2457808, 2844759, 5961668, 6218823 and 75 more]; PRKCA [PMID 1309948, 1883394, 2457808, 2844759, 5961668, 6218823 and 82 more]; PRKCB [PMID 1309948, 1883394, 2457808, 2844759, 5961668, 6218823 and 76 more]; PRKCD [PMID 1309948, 1883394, 2457808, 2844759, 5961668, 6218823 and 68 more]; PRKCG [PMID 1883394, 8125934, 9296496, 9846481, 10677043, 11287959 and 12 more]; PRRT2 [PMID 1883394, 8125934, 9846481, 10677043, 11287959, 11532940 and 11 more]; PTK2B [PMID 1883394, 8125934, 9846481, 10677043, 11287959, 11972023 and 12 more]; PTK2 [PMID 1883394, 8125934, 9846481, 10583594, 10640419, 10677043 and 17 more]; RASGRP2 [PMID 1309948, 1883394, 2457808, 2844759, 5961668, 6218823 and 73 more]; SPHK1 [PMID 1883394, 8125934, 9846481, 10463951, 10677043, 11287959 and 11 more].
TRPV6 changes the state of CALM1 [PMID 1309948, 1883394, 2457808, 2844759, 5961668, 6122609 and 89 more]; CALM2, CALM3 [PMID 1883394, 8125934, 9846481, 10677043, 11287959, 11972023 and 13 more]; CAMK2A [PMID 1883394, 8125934, 9846481, 10677043, 10777564, 11287959 and 16 more]; CSNK1A1 [PMID 1883394, 8125934, 9630228, 9846481, 10677043, 11287959 and 11 more]; FKBP1A [PMID 1715244, 1883394, 8125934, 9846481, 10677043, 11287959 and 11 more]; MAPK1, MAPK3 [PMID 1330321, 1883394, 7898932, 7992057, 8125934, 8223433 and 84 more]; NFATC2 [PMID 1309948, 1883394, 2457808, 2844759, 5961668, 6218823 and 74 more]; NFATC3 [PMID 1309948, 1883394, 2457808, 2844759, 5961668, 6218823 and 71 more]; NOS3 [PMID 1883394, 8125934, 9846481, 10677043, 11287959, 11972023 and 11 more]; PPP3CB [PMID 1309948, 1883394, 2457808, 2844759, 5961668, 6218823 and 75 more]; PRKCA [PMID 1309948, 1883394, 2457808, 2844759, 5961668, 6218823 and 82 more]; PRKCB [PMID 1309948, 1883394, 2457808, 2844759, 5961668, 6218823 and 76 more]; PRKCD [PMID 1309948, 1883394, 2457808, 2844759, 5961668, 6218823 and 69 more]; PRKCG [PMID 1883394, 8125934, 9296496, 9846481, 10677043, 11287959 and 12 more]; PRRT2 [PMID 1883394, 8125934, 9846481, 10677043, 11287959, 11532940 and 11 more]; PTK2B [PMID 1883394, 8125934, 9846481, 10677043, 11287959, 11972023 and 12 more]; PTK2 [PMID 1883394, 8125934, 9846481, 10583594, 10640419, 10677043 and 51 more]; RASGRP2 [PMID 1309948, 1883394, 2457808, 2844759, 5961668, 6218823 and 73 more]; SPHK1 [PMID 1883394, 8125934, 9846481, 10463951, 10677043, 11287959 and 11 more].
ZAP70 changes the state of CALM1, CALM2, CALM3 [PMID 1708307, 1883394, 8125934, 8316840, 8903320, 9115251 and 31 more]; CAMK2A [PMID 1883394, 8125934, 9846481, 10677043, 10777564, 11287959 and 16 more]; CSNK1A1, NFATC3 [PMID 1883394, 8125934, 9630228, 9846481, 10677043, 11287959 and 11 more]; FKBP1A [PMID 1715244, 1883394, 8125934, 9846481, 10677043, 11287959 and 11 more]; MAPK1, MAPK3 [PMID 1330321, 1883394, 7898932, 7992057, 8125934, 8223433 and 84 more]; NFATC2 [PMID 1708307, 1883394, 8125934, 8316840, 8903320, 9115251 and 32 more]; NOS3 [PMID 1883394, 8125934, 9846481, 10677043, 11287959, 11972023 and 11 more]; PPP3CB [PMID 1883394, 8125934, 9846481, 10677043, 11287959, 11972023 and 11 more]; PRKCA [PMID 1708307, 1883394, 8125934, 8316840, 8319594, 8486706 and 37 more]; PRKCB [PMID 1708307, 1883394, 8125934, 8316840, 8319594, 8903320 and 33 more]; PRKCD [PMID 1708307, 1883394, 7935392, 8125934, 8316840, 8319594 and 37 more]; PRKCG [PMID 1708307, 1883394, 8125934, 8316840, 8319594, 8903320 and 31 more]; PRRT2 [PMID 1708307, 1883394, 8125934, 8316840, 8903320, 9115251 and 30 more]; PTK2B [PMID 1883394, 8125934, 9846481, 10677043, 11287959, 11972023 and 12 more]; PTK2 [PMID 1883394, 8125934, 9846481, 10583594, 10677043, 11287959 and 11 more]; RASGRP2 [PMID 1708307, 1883394, 8125934, 8316840, 8903320, 9115251 and 30 more]; SPHK1 [PMID 1883394, 8125934, 9846481, 10463951, 10677043, 11287959 and 11 more].
Each of CD247, CD3D, CD3E, CD3G, CD4, CNGA3, CNGB3, FLNA, GNAI1, GNAI2, GNAI3, GNAO1, GNAZ, HLA-DRA, HLA-DRB1, IFNG, IFNGR1, JAK1, JAK2, LCK, PRKCQ, SH3BP2, TRAC, TRBC1, ZAP70 catalyses a step that precedes the step catalysed by SLC24A1, SLC24A2 [PMID 1883394, 8125934, 9846481, 10677043, 11287959, 11972023 and 11 more].
Each of CNGA1, CNGB1 catalyses a step that precedes the step catalysed by SLC24A1, SLC24A2 [PMID 1379636, 1883394, 2422346, 2457685, 2578616, 7682292 and 27 more].
LRAT catalyses a step that precedes the step catalysed by RPE65 [PMID 9920938, 15186777, 15314061, 16828753, 18316031, 19049981 and 3 more].
Each of ORAI1, TRPC3, TRPC6, TRPV6 catalyses a step that precedes the step catalysed by SLC24A1, SLC24A2 [PMID 1309948, 1883394, 2457808, 2844759, 5961668, 6218823 and 73 more].
RDH12 catalyses a step that precedes the step catalysed by LRAT [PMID 1503811, 12226107, 12372410, 12407145, 14596594, 15258582 and 2 more].
RPE65 catalyses a step that precedes the step catalysed by RDH5 [PMID 10369264, 15186777, 19049981, 20801113, 21493626].
Each of SLC24A1, SLC24A2 catalyses a step that precedes the step catalysed by CD247, CD3D, CD3E, CD3G, CD4, CNGA3, CNGB3, FLNA, GNAI1, GNAI2, GNAI3, GNAO1, GNAZ, HLA-DRA, HLA-DRB1, IFNG, IFNGR1, JAK1, JAK2, LCK, PRKCQ, SH3BP2, TRAC, TRBC1, ZAP70 [PMID 1883394, 8125934, 9846481, 10677043, 11287959, 11972023 and 11 more]; CDH2, CTNNA1, CTNNB1, CTNND1, JUP [PMID 11228159, 11466312, 12600216, 15247242]; CNGA1, CNGB1 [PMID 1379636, 1883394, 2422346, 2457685, 2578616, 7682292 and 27 more]; ORAI1, TRPC3, TRPC6, TRPV6 [PMID 1309948, 1883394, 2457808, 2844759, 5961668, 6218823 and 73 more].
Lecithin is consumed under control of LRAT.
GTP is consumed under control of GUCA1A, GUCA1B, GUCA1C, GUCY2D, GUCY2F [PMID 9571173].
11-cis-retinol is consumed under control of RDH5 [PMID 1503811, 7836368, 8884265, 10369264, 10617778, 11053295 and 5 more].
3',5'-cyclic GMP is consumed under control of GNAT2 [PMID 1720239, 1722240, 2155175, 2161380, 2473195, 2835761 and 9 more]; PDE6C, PDE6H [PMID 15790924].
all-trans-retinol is consumed under control of LRAT [PMID 9920938, 11381255, 15314061, 16939223, 17011878, 18055821 and 2 more].
all-trans-retinal is consumed under control of RDH12 [PMID 10753906, 12226107, 15258582, 15322982, 15865448, 16269441 and 1 more].
GTP is used to produce 3',5'-cyclic GMP [PMID 9571173].
11-cis-retinol is used to produce 11-cis-retinal [PMID 1503811, 7836368, 10369264, 12226107, 12367507, 12372410 and 5 more].
all-trans-retinal is used to produce all-trans-retinol [PMID 9705317, 10753906, 11245473, 12036956, 12226107, 12680773 and 3 more].
Each of GNAT2, PDE6C, PDE6H controls production of disodium 5'-guanylate [PMID 15790924].
Each of GUCA1A, GUCA1B, GUCA1C, GUCY2D, GUCY2F controls production of 3',5'-cyclic GMP [PMID 1356371, 7777544, 7983048, 9119368, 9571173, 10037746 and 1 more].
RDH12 controls production of all-trans-retinol [PMID 1503811, 10753906, 12226107, 12372410, 12435598, 15258582 and 3 more].
RDH5 controls production of 11-cis-retinal [PMID 1503811, 7836368, 8884265, 10369264, 10617778, 12226107 and 2 more].
RPE65 controls production of 11-cis-retinol [PMID 15186777, 19049981, 19490105, 21493626].
Lecithin reacts with all-trans-retinol.
Each of CD247, CD3D, CD3E, CD3G, CD4, FLNA, GNAI1, GNAI2, GNAI3, GNAO1, GNAZ, HLA-DRA, HLA-DRB1, IFNG, IFNGR1, JAK1, JAK2, LCK, ORAI1, PRKCQ, SH3BP2, TRAC, TRBC1, TRPC3, TRPC6, TRPV6, ZAP70 controls transport of the chemical Ca ++ [PMID 1883394, 8125934, 9846481, 10677043, 11287959, 11972023 and 10 more].
Each of CNGA1, CNGA3, CNGB1, CNGB3 controls transport of the chemical Ca ++ [PMID 1883394, 8125934, 9846481, 10677043, 11287959, 11972023 and 10 more]; sodium atom [PMID 15790924].
Each of SLC24A1, SLC24A2 controls transport of the chemical Ca ++, potassium atom, sodium atom [PMID 12600216].
Found in complexes with one another: GNAT2, GNB3, GNGT2, OPN1MW [PMID 14734786].
Found in complexes with one another: GNAT2, PDE6H.
Found in complexes with one another: ARR3, OPN1MW.
Found in complexes with one another: GUCA1A, GUCY2D.
Found in complexes with one another: GUCA1B, GUCY2D.
Found in complexes with one another: GUCA1C, GUCY2D.
Found in complexes with one another: GUCA1A, GUCY2F.
Found in complexes with one another: GUCA1B, GUCY2F.
Found in complexes with one another: GUCA1C, GUCY2F.
Found in complexes with one another: GNB5, RGS9, RGS9BP.
Found in complexes with one another: PDE6C, PDE6H.
Found in complexes with one another: CNGA3, CNGB3.

Genes (85): ARR3, CALM1, CALM2, CALM3, CAMK2A, CASR, CD247, CD3D, CD3E, CD3G, CD4, CDH1, CDH2, CNGA1, CNGA3, CNGB1, CNGB3, CSNK1A1, CTNNA1, CTNNB1, CTNND1, FKBP1A, FLNA, GNAI1, GNAI2, GNAI3, GNAO1, GNAT2, GNAZ, GNB3, GNB5, GNGT2, GRK1, GRK7, GUCA1A, GUCA1B, GUCA1C, GUCY2D, GUCY2F, HLA-DRA, HLA-DRB1, IFNG, IFNGR1, JAK1, JAK2, JUP, LCK, LRAT, MAPK1, MAPK3, NFATC2, NFATC3, NOS3, OPN1MW, ORAI1, PDE6C, PDE6H, PPP3CB, PRKCA, PRKCB, PRKCD, PRKCG, PRKCQ, PRKG1, PRRT2, PTK2, PTK2B, RASGRP2, RDH12, RDH5, RGS9, RGS9BP, RHO, RHOA, RPE65, SH3BP2, SLC24A1, SLC24A2, SPHK1, TRAC, TRBC1, TRPC3, TRPC6, TRPV6, ZAP70
Small molecules (11): 11-cis-retinal; 11-cis-retinol; 3',5'-cyclic GMP; Ca ++; GTP; Lecithin; all-trans-retinal; all-trans-retinol; disodium 5'-guanylate; potassium atom; sodium atom

Pathway: Visual signal transduction: Cones